SynGO synapse annotation of Drd2
GO-CAM causal activity model. Organism: Mus musculus.
Rationale: "To isolate axon-terminal D2 autoreceptor effects on DA release and uptake, we have used electrochemical recordings of evoked DA overflow in striatal slice preparations. Comparison of WT with D2-/- mice (Jung et al., 1999) revealed that the absence of D2 autoreceptor activity alters the kinetics of DA signaling via effects on both release and uptake.". Experimental description: "We used mice lacking the D2 receptor (D2-/-) and their WT littermates "

Annotated activities:
1. activity of Drd2 [knockout, pharmacological assay, voltammetry: PMID 12223553]
   part of: presynaptic modulation of chemical synaptic transmission (occurs in dopaminergic synapse (part of striatum)) [PMID 12223553]

Gene products: Drd2